Pathway figure: Carotenoid biosynthetic pathway in maize
Paper: Generation of transgenic maize with enhanced provitamin A content. Maneesha Aluru, et al. J Exp Bot. 2008 Oct;59(13):3551-3562. PMC2561147, F1

Caption: Carotenoid biosynthetic pathway in maize. PSY, phytoene synthase; PDS, phytoene desaturase; ZDS, ζ-carotene desaturase; CRTISO, carotenoid isomerase; βLCY, β-cyclase; εLCY, ε-cyclase; HYD, carotene hydroxylases; CRTB, bacterial homologue of PSY; CRTI, bacterial homologue of PDS and ZDS.
